Diisotetradecanoylphosphatidylglycerophosphate (cpd15718) in ModelSEED biochemistry

formula C34H66O13P2, charge -2, mass 744.0

Formed in:
- Glycerol-3-phosphate + CDP-1,2-diisotetradecanoylglycerol <=> CMP + Diisotetradecanoylphosphatidylglycerophosphate (rxn10261, EC 2.7.8.5)
Consumed in:
- H2O + Diisotetradecanoylphosphatidylglycerophosphate <=> Phosphate + H+ + Diisotetradecanoylphosphatidylglycerol (rxn10267, EC 3.1.3.27)